DISC1: innate immunity interactions
Curated in InnateDB. Organism: Homo sapiens.

- DISC1 interacts with TUBB (physical association). two hybrid, PMID 17043677